Docosanol (USAN)
KEGG drug D03884
Also called: Abreva (TN)

Properties:
- Formula: C22H46O
- Exact mass: 326.3549
- Mol weight: 326.60

Efficacy:
- Antiviral

Targets:
- HSV1 envelope glycoprotein

Classification:
- Anatomical Therapeutic Chemical (ATC) classification > D DERMATOLOGICALS > D06 ANTIBIOTICS AND CHEMOTHERAPEUTICS FOR DERMATOLOGICAL USE > D06B CHEMOTHERAPEUTICS FOR TOPICAL USE > D06BB Antivirals > D06BB11 Docosanol
- Antimicrobials > Antivirals > Entry, fusion or uncoating inhibitor > Herpesvirus glycoprotein
- New drug approvals in the USA [br08319.html] > New molecular entities and new therapeutic biological products
- New drug approvals in the USA, Europe and Japan [br08328.html] > Approval dates by FDA, EMA and PMDA
- Rx-to-OTC switch list in the USA [br08315.html]

Comment:
- Saturated fatty alcohol
- Treatment of herpes simplex labialis
- ATC code: D06BB11

Cross-references:
- CAS: 30303-65-2
- PubChem: 17397968
- LigandBox: D03884
